ITPR1 (inositol 1,4,5-trisphosphate receptor, type 1)
Signalling relations curated in SPIKE. Organism: Homo sapiens.

- Member of: ITPRs (family)
- Upstream: ATM regulates (effect not stated) ITPR1 by phosphorylation. Shelly
- Upstream: FYN activates (+) ITPR1 by phosphorylation [Jayaraman 1996, PMID 8633244]
- Upstream: LYN activates (+) ITPR1 by phosphorylation [Yokoyama 2002, PMID 11782428]
- Interacts with: ERP44 (Y2H) [PMID 15652484, 17145710]; HTT (IP) [PMID 16713569]; FYN [PMID 8633244]